Caption: The schematic model for mechanism involved in Aβ-induced neuronal apoptosis. Aβ induces ROS production via L-type Ca2+ channel-mediated Ca2+ influx, which activates PI3K/Akt signaling pathway. mTORC1 activated by Akt up-regulates CDK2 via S6K1/4EBP1-mediated HIF1α expression and mTORC1-dependent autophagy inhibition, which is closely critical for Aβ-induced Tau phosphorylation and neuronal apoptosis in neuronal cell.
Paper: Amyloid β1-42 (Aβ1-42) Induces the CDK2-Mediated Phosphorylation of Tau through the Activation of the mTORC1 Signaling Pathway While Promoting Neuronal Cell Death. Ki Hoon Lee, et al. Front Mol Neurosci. 2017;10:229. PMC5522873, F7
Pathway figure: Schematic model for mechanism involved in ABeta-induced neuronal apoptosis
